MNXR184796: reaction in the MetaNetX namespace

Reaction: cyclo(L-tyrosyl-L-tyrosyl) (MNXM104162) + 2 TYR-tRNAs (MNXM722333) = 2 an L-tyrosyl-[tRNATyr] (MNXM16655)
Not balanced or not checked.
Compounds:
- cyclo(L-tyrosyl-L-tyrosyl) (MNXM104162; chebi:65063), C18H18N2O4, charge 0, SMILES O=C1N[C@@H](CC2=CC=C(O)C=C2)C(=O)N[C@H]1CC1=CC=C(O)C=C1
- TYR-tRNAs (MNXM722333; seedM:cpd28243), C28H34N11O21P3*, charge -3, SMILES [*]OP(=O)([O-])OC[C@H]1O[C@@H](N2C=CC(N)=NC2=O)[C@H](O)[C@@H]1OP(=O)([O-])OC[C@H]1O[C@@H](N2C=CC(N)=NC2=O)[C@H](O)[C@@H]1OP(=O)([O-])OC[C@H]1O[C@@H](N2C=NC3=C(N)N=CN=C32)[C@H](O)[C@@H]1O
- an L-tyrosyl-[tRNATyr] (MNXM16655; metacycM:Charged-TYR-tRNAs), C37H44N12O23P3*, charge -2, SMILES [*]OP(=O)([O-])OC[C@H]1O[C@@H](N2C=CC(N)=NC2=O)[C@H](O)[C@@H]1OP(=O)([O-])OC[C@H]1O[C@@H](N2C=CC(N)=NC2=O)[C@H](O)[C@@H]1OP(=O)([O-])OC[C@H]1O[C@@H](N2C=NC3=C(N)N=CN=C32)[C@H](OC(=O)[C@@H]([NH3+])CC2=CC=C(O)C=C2)[C@@H]1O

The same reaction in each source database:
- ModelSEED rxn42797: 2 Charged-TYR-tRNAs = 2 H+ + 2 TYR-tRNAs + Cyclo(L-tyrosyl-L-tyrosyl)
